Organism: Homo sapiens
Source: CORUM
Cell line: HEK293 cells, HCT116 cells
Purification: coimmunoprecipitation; western blot; x-ray crystallography
Reference: PMID 32927473

Subunits (2):
- MAP2K1 (mitogen-activated protein kinase kinase 1): Dual specificity mitogen-activated protein kinase kinase 1; 2 copies
- KSR1 (kinase suppressor of ras 1): Kinase suppressor of Ras 1; 2 copies

Complex: KSR1-MAP2K1 heterotetramer
The MAPK/ERK kinase MEK is a shared effector of the frequent cancer drivers KRAS and BRAF, and was found to form a complex with KSR, a kinase suppressor of RAS. Binding of KSR to MEK creates an enlarged allosteric binding pocket for inhibitors (PMID: 32927473). The KSR1-MEK1, KSR2-MEK1 and BRAF-MEK1 complexes eluted in two peaks, representing heterodimer (minor) and heterotetramer (major) species (PMID: 32927473).
Synonyms: KSR1-MEK1 complex
Functions: MAPK cascade; mitogen-activated protein kinase kinase binding
Disease: V211D mutation in MEK1 causes resistance to MEK Inhibitors in colon cancer (PMID: 31227518).
Drugs: The MEK inhibitor trametinib binds KSR-MEK but disrupts the related RAF-MEK complex (PMID: 32927473).
